Agtr1a (angiotensin II receptor, type 1a)
Mus musculus, PhosphoSitePlus regulatory sites

Protein type: GPCR, family 1; Membrane protein, integral; Membrane protein, multi-pass; Receptor, GPCR
UniProt: P29754

Modified sites with a known effect (1):
- Y319 phosphorylation: YFLQLLKyIPPKAKS | function: activity, induced | note: Transgenic mice with cardiac-specific overexpression of Y319F mutant AT1 have reduced EGFR activation, and do not develop cardiac hypertrophy, fibrosis or apoptosis | PMID 16902180
